TCF7L2: innate immunity interactions
Curated in InnateDB. Organism: Homo sapiens.

- CTNNB1 interacts with TCF7L2 (physical association). solid phase assay, PMID 10080941; pull down, PMID 16569639; coimmunoprecipitation, PMID 16007074; two hybrid, PMID 15294866; coimmunoprecipitation, PMID 15525529
- Complex of 3 interactors (physical association). anti tag coimmunoprecipitation, epithelial cell, embryonic kidney cell line, PMID 12446687
- EP300 physically interacts with TCF7L2 (physical interaction). pull down, PMID 12446687
- TCF7L2 interacts with ELAVL1 (physical association; TCF7L2 rna). anti bait coimmunoprecipitation, epithelial cell, cervical cancer cell line, PMID 19322201
- TCF7L2 interacts with MYC (physical association). chromatin immunoprecipitation assays, epithelial cell, colorectal cancer cell line, PMID 16007074; cross-linking study, PMID 16007074
- TCF7L2 physically interacts with Cdx1 (physical interaction). electrophoretic mobility shift assay, PMID 12446687
- TCF7L2 physically interacts with JUN (physical interaction). chromatin immunoprecipitation assays, epithelial cell, colorectal cancer cell line, PMID 16007074
- TRAC physically interacts with TCF7L2 (physical interaction; TRAC dna). electrophoretic mobility shift assay, PMID 12446687